Regulon: MhqR regulon
Organism: Oceanobacillus iheyensis HTE831
Source: RegPrecise 3
Regulator type: Transcription factor
Regulation mode: repressor
Size: 3 genes in 2 operons
Method: comparative genomics reconstruction; positions are relative to the first gene's start codon
Biological process: 2-Methylhydroquinone and catechol resistance
Regulator family: MarR
Regulator locus tag: OB0603, OB0445
Regulog: MhqR - Bacillales

Regulated operons:
- mhqO. Site: TATAATTAATTAAAGATA at -50 (score 4.5). Genes: mhqO (OB2142): Lactoylglutathione lyase.
- mhqR-mhqD. Sites: GCTGTTTATATCGAGATT at -183 (score 3.8); TAAACTTAATTAAAGATA at -49 (score 4.1); TATCGAGAATTAAAGGGA at -31 (score 3.9). Genes: mhqR (OB0445): Transcriptional regulator of thiol stress resistance, MarR family; mhqD (OB0444): Carboxylesterase (EC 3.1.1.1).
